Glucan 1,3-beta-glucosidase (gene XOG1, UniProt P29717, HMDBP12651); also called Exo-1,3-beta-glucanase

Organism: Candida albicans SC5314
EC: 2.4.1.-, 3.2.1.58
Specific function: Major glucan 1,3-beta-glucosidase required for cell wall integrity. Beta-glucanases participate in the metabolism of beta-glucan, the main structural component of the cell wall. Can also function biosynthetically as a transglycosylase. Functions to deliver glucan from the cell to the extracellular matrix. Does not appear to impact cell wall glucan content of biofilm cells, nor is it necessary for filamentation or biofilm formation. Involved in cell-substrate and cell-cell adhesion. Adhesion to host-cell surfaces is the first critical step during mucosal infection. XOG1 is target of human antimicrobial peptide LL-37 for inhibition of cell adhesion.
Domains: Cellulase (PF00150)

Pathways
Starch and sucrose metabolism (map00500)

Gene Ontology
Biological process: single-species biofilm formation in or on host organism; fungal-type cell wall organization; cellular glucan metabolic process; glucan catabolic process; cell-substrate adhesion; pathogenesis; single-species biofilm formation on inanimate substrate
Cellular component: extracellular vesicle; cell surface; cell wall; extracellular region
Molecular function: glucan exo-1,3-beta-glucosidase activity; transferase activity; cell adhesion molecule binding; beta-glucosidase activity

References
PMID 15123810, PMID 17419877, PMID 24025428, PMID 21622905, PMID 21713010, PMID 23136884, PMID 8436950, PMID 1789004, PMID 9013549, PMID 10469155, PMID 17030998, PMID 19555771, PMID 20402792, PMID 20167299, PMID 20392151, PMID 20641015, PMID 22876186, PMID 23243062, PMID 10610795, PMID 20875088